MNXR135108: D-xylose xylohydrolase

Reaction: D-xylose = H2O
Not balanced or not checked.
EC numbers: 3.2.1.37 (xylan 1,4-beta-xylosidase)

The same reaction in each source database:
- ModelSEED rxn06000 (D-xylose xylohydrolase; D-Xylose xylohydrolase; R01433): Xylose = H2O
